A KEGG ortholog group

## Reactions catalysed
* Quinate + NAD+ <=> 3-Dehydroquinate + NADH + H+ (R01872)
* Shikimate + NAD+ <=> 3-Dehydroshikimate + NADH + H+ (R06847)

## Pathways
* Phenylalanine, tyrosine and tryptophan biosynthesis (map00400)
* Metabolic pathways (map01100)

## Functional classification
* Enzymes > 1. Oxidoreductases > 1.1  Acting on the CH-OH group of donors > 1.1.1  With NAD+ or NADP+ as acceptor > 1.1.1.24  this ortholog

Name of this ortholog: quinate/shikimate dehydrogenase (NAD+)
KEGG ortholog K25901
Symbol: qsuD
EC: 1.1.1.24

## Genes in model organisms
* Pseudomonas aeruginosa PAO1: PA0244

## Cross-references
* COG: COG0169
* GO: 0030266

## References
* Schoepe J et al. 1.6 angstroms structure of an NAD+-dependent quinate dehydrogenase from Corynebacterium glutamicum. Acta Crystallogr D Biol Crystallogr D64:803-9 (2008) doi:10.1107/S090744490801411X
* Hoppner A et al. Enzyme-substrate complexes of the quinate/shikimate dehydrogenase from Corynebacterium glutamicum enable new insights in substrate and cofactor binding, specificity, and discrimination. Biol Chem 394:1505-16 (2013) doi:10.1515/hsz-2013-0170
